Organism: Ralstonia pickettii (strain 12J)

Sub-pathway: D-ribose 5-phosphate from D-ribulose 5-phosphate (non-oxidative stage)
Step 1 of 1: Ribose-5-phosphate isomerase A, gene rpiA (Rpic_1076), UniProt B2U9W6, EC 5.3.1.6
  aldehydo-D-ribose 5-phosphate = D-ribulose 5-phosphate [RHEA:14657]
  Function: Catalyzes the reversible conversion of ribose-5-phosphate to ribulose 5-phosphate.
  Evidence for the pathway: by sequence model

Sub-pathway: D-glyceraldehyde 3-phosphate and beta-D-fructose 6-phosphate from D-ribose 5-phosphate and D-xylulose 5-phosphate (non-oxidative stage)
Step 2 of 3: Transaldolase, gene tal (Rpic_1075), UniProt B2U9W5, EC 2.2.1.2
  D-sedoheptulose 7-phosphate + D-glyceraldehyde 3-phosphate = D-erythrose 4-phosphate + beta-D-fructose 6-phosphate [RHEA:17053]
  Location: Cytoplasm
  Function: Transaldolase involved in the non-oxidative phase in the pentose phosphate pathway. Catalyzes the reversible conversion of sedoheptulose-7-phosphate and D-glyceraldehyde 3-phosphate into erythrose-4-phosphate and beta-D-fructose 6-phosphate. Transaldolase is important for the balance of metabolites in the pentose-phosphate pathway.
  Evidence for the pathway: by sequence model

Pathway: pentose phosphate pathway (carbohydrate degradation) in Ralstonia pickettii (strain 12J).
